KEGG pathway: Stilbenoid, diarylheptanoid and gingerol biosynthesis

33 reactions in ModelSEED biochemistry, ordered through shared intermediates.

1. rxn01814 | Malonyl-CoA:cinnamoyl-CoA malonyltransferase (cyclizing) | 3 H+ + 3 Malonyl-CoA + Cinnamoyl-CoA => 4 CoA + 4 CO2 + Pinosylvin | EC 2.3.1.146
2. rxn03016 | trans-5-O-(4-coumaroyl)-D-quinate,NADPH:oxygen oxidoreductase (3'-hydorxylating) | NADPH + O2 + H+ + p-Coumaroyl quinic acid => H2O + NADP + Chlorogenate | EC 1.14.13.36
3. rxn01429 | Caffeoyl-CoA:quinate O-(3,4-dihydroxycinnamoyl)transferase | Quinate + Caffeoyl-CoA <=> CoA + Chlorogenate | EC 2.3.1.133, 2.3.1.99, 3.1.2.-
4. rxn05136 | p-coumaroyl-CoA:quinate hydroxycinnamoyltransferase | CoA + p-Coumaroyl quinic acid => 4-Coumaroyl-CoA + Quinate | EC 2.3.1.133
5. rxn01180 | Malonyl-CoA:4-coumaroyl-CoA malonyltransferase (cyclizing) | 3 H+ + 3 Malonyl-CoA + 4-Coumaroyl-CoA => 4 CoA + 4 CO2 + Resveratrol | EC 2.3.1.95
6. rxn02968 | R04257 | Resveratrol => Piceatannol | EC 1.14.-.-
7. rxn14020 | trans-cinnamate,NADPH:oxygen oxidoreductase (4-hydroxylating) | NADPH + O2 + H+ + Cinnamoyl-CoA => H2O + NADP + 4-Coumaroyl-CoA | EC 1.14.13.11
8. rxn01743 | 4-Coumaroyl-CoA:shikimate O-(hydroxycinnamoyl)transferase | 4-Coumaroyl-CoA + Shikimate <=> CoA + 4-Coumaroylshikimate | EC 2.3.1.133
9. rxn07118 | trans-5-O-(4-coumaroyl)-D-shikimate,NADPH:oxygen oxidoreductase (3'-hydorxylating) | NADPH + O2 + H+ + 4-Coumaroylshikimate => H2O + NADP + 5-O-Caffeoylshikimic acid | EC 1.14.13.36
10. rxn05137 | 5-O-caffeoylshikimic acid:shikimate hydroxycinnamoyltransferase | CoA + 5-O-Caffeoylshikimic acid <=> Caffeoyl-CoA + Shikimate | EC 2.3.1.133, 3.1.2.-
11. rxn01426 | S-Adenosyl-L-methionine:caffeoyl-CoA 3-O-methyltransferase | S-Adenosyl-L-methionine + Caffeoyl-CoA <=> S-Adenosyl-homocysteine + H+ + Feruloyl-CoA | EC 2.1.1.104
12. rxn13998 | feruloyl-CoA:malonyl-CoA C-feruloyltransferase (decarboxylating) | H+ + Malonyl-CoA + Feruloyl-CoA <=> CoA + CO2 + Feruloyl-diketide-CoA | EC 2.3.1.-
13. rxn14065 | feruloyl-CoA:feruloyl-diketide-CoA C-feruloyltransferase (thioester-hydrolysing and decarboxylating) | H2O + Feruloyl-CoA + Feruloyl-diketide-CoA <=> 2 CoA + CO2 + Curcumin | EC 2.3.1.-, 2.3.1.217
14. rxn13967 | UDP-glucose:curcumin glucosyltransferase | UDP-glucose + Curcumin => UDP + H+ + Curcumin monoglucoside | EC 2.4.1.-; dG'0 -18.4 +/- 0.5 kcal/mol (eQuilibrator)
15. rxn14103 | UDP-glucose:curcumin-monoglucoside glucosyltransferase | UDP-glucose + Curcumin monoglucoside => UDP + H+ + Curcumin diglucoside | EC 2.4.1.-; dG'0 -18.4 +/- 0.5 kcal/mol (eQuilibrator)
16. rxn05139 | p-coumaroyl-CoA:caffeoyl-CoA 3-hydroxylase | 4-Coumaroyl-CoA => Caffeoyl-CoA | EC 1.14.13.-
17. rxn14051 | p-coumaroyl-CoA:p-coumaroyl-diketide-CoA C-coumaroyltransferase (thioester-hydrolysing and decarboxylating) | H2O + 4-Coumaroyl-CoA + p-Coumaroyl-diketide-CoA <=> 2 CoA + CO2 + Bisdemethoxycurcumin | EC 2.3.1.-, 2.3.1.219
18. rxn15799 | R08811 | Bisdemethoxycurcumin => Demethoxycurcumin
19. rxn15800 | R08812 | Demethoxycurcumin => Curcumin
20. rxn14199 | S-adenosyl-L-methionine:1-(3,4-Dihydroxyphenyl)-5-hydroxy-3-decanone O-methyltransferase | S-Adenosyl-L-methionine + 1-(3,4-Dihydroxyphenyl)-5-hydroxy-3-decanone <=> S-Adenosyl-homocysteine + H+ + [6]-Gingerol | EC 2.1.1.-
21. rxn15796 | R08800 | 4 H+ + 1-Dehydro-[6]-gingerdione <=> [6]-Gingerol
22. rxn14243 | p-coumaroyl-CoA:malonyl-CoA C-coumaroyltransferase (decarboxylating) | H+ + Malonyl-CoA + 4-Coumaroyl-CoA <=> CoA + CO2 + p-Coumaroyl-diketide-CoA | EC 2.3.1.-, 2.3.1.218
23. rxn14284 | feruloyl-CoA:p-Coumaroyl-diketide-CoA C-feruloyltransferase (thioester-hydrolysing and decarboxylating) | H2O + Feruloyl-CoA + p-Coumaroyl-diketide-CoA <=> 2 CoA + CO2 + Demethoxycurcumin | EC 2.3.1.-, 2.3.1.217
24. rxn14400 | p-coumaroyl-CoA:feruloyl-diketide-CoA C-coumaroyltransferase (thioester-hydrolysing and decarboxylating) | H2O + 4-Coumaroyl-CoA + Feruloyl-diketide-CoA <=> 2 CoA + CO2 + Demethoxycurcumin | EC 2.3.1.-
25. rxn14387 | S-adenosyl-L-methionine:1-(3,4-dihydroxyphenyl)-1-decene-3,5-dione O-methyltransferase | S-Adenosyl-L-methionine + 1-(3,4-Dihydroxyphenyl)-1-decene-3,5-dione <=> S-Adenosyl-homocysteine + H+ + 1-Dehydro-[6]-gingerdione | EC 2.1.1.-
26. rxn15793 | R08797 | H2O + H+ + Malonyl-CoA + Feruloyl-CoA + Hexanoyl-CoA <=> 3 CoA + 2 CO2 + 1-Dehydro-[6]-gingerdione
27. rxn15792 | R08796 | H2O + H+ + Malonyl-CoA + 4-Coumaroyl-CoA + Hexanoyl-CoA <=> 3 CoA + 2 CO2 + 1-(4-Hydroxyphenyl)-1-decene-3,5-dione
28. rxn15794 | R08798 | 4 H+ + 1-(4-Hydroxyphenyl)-1-decene-3,5-dione <=> 5-Hydroxy-1-(4-hydroxyphenyl)-3-decanone
29. rxn15798 | R08802 | 5-Hydroxy-1-(4-hydroxyphenyl)-3-decanone => 1-(3,4-Dihydroxyphenyl)-5-hydroxy-3-decanone
30. rxn15795 | R08799 | 4 H+ + 1-(3,4-Dihydroxyphenyl)-1-decene-3,5-dione <=> 1-(3,4-Dihydroxyphenyl)-5-hydroxy-3-decanone
31. rxn15797 | R08801 | 1-(4-Hydroxyphenyl)-1-decene-3,5-dione => 1-(3,4-Dihydroxyphenyl)-1-decene-3,5-dione
32. rxn16712 | S-adenosyl-L-methionine:trans-resveratrol 3,5-O-dimethyltransferase | 2 S-Adenosyl-L-methionine + Resveratrol <=> 2 S-Adenosyl-homocysteine + 2 H+ + Pterostilbene | EC 2.1.1.240
33. rxn40092 | 4-coumaroyl-CoA:malonyl-CoA 4-coumaryltransferase (bisdemethoxycurcumin-forming) | H2O + H+ + Malonyl-CoA + 2 4-Coumaroyl-CoA <=> 3 CoA + 2 CO2 + Bisdemethoxycurcumin | EC 2.3.1.211